SynGO synapse annotation of Sptan1
Organism: Rattus norvegicus
Type: Gene Ontology causal activity model
Rationale: Antibody was directed against: "Subunit-specific antibodies to purified human erythroid β-spectrin (βIΣ1), and bovine brain α-fodrin (αIIΣ*) and β-fodrin (βIIΣ*) were generated in rabbits as described [57]." Fig.7: "Distribution of β-spectrin, β-fodrin and α-fodrin in spines" - "We chose CaMKII as the synaptic marker, as it was widespread but concentrated in spines (Fig. 7A',B',C'). We found that α-fodrin (Fig. 7A,A') and β-spectrin (Fig. 7B,B'), but not β-fodrin (Fig. 7C,C'), were often present in structures resembling spines. In overlaid images, however, α-fodrin appeared to be limited to the necks of spines and largely excluded from the heads, where CaMKII was relatively concentrated (Fig. 7A,A', insert in color image). This was not the case for β-spectrin, which was present in significant amounts in the spine heads. These results suggest that some synapses in cultured hippocampal neurons, like some regions of the soma and proximal dendrites (Fig. 6C,C'), contain β-spectrin without appreciable amounts of α-fodrin.". Experimental description: - "Hippocampal cultures were prepared following a modification of the methods of Banker and Cowan [1]. Hippocampi were removed from postnatal day 1 (P1) rat pups a..."

Annotated activities:
1. activity of Sptan1 [cell-based assay, confocal microscopy, immunodetection assay: PMID 11454415]
   occurs in: postsynapse (part of glutamatergic synapse (part of hippocampal formation)) [PMID 11454415]

Gene products: Sptan1